L-histidine biosynthesis in Alteromonas mediterranea (strain DSM 17117 / CIP 110805 / LMG 28347 / Deep ecotype)

Class: Amino-acid biosynthesis

Sub-pathway: L-histidine from 5-phospho-alpha-D-ribose 1-diphosphate
Step 4 of 9: 1-(5-phosphoribosyl)-5-[(5-phosphoribosylamino)methylideneamino] imidazole-4-carboxamide isomerase, gene hisA (MADE_1012320), UniProt B4RU63, EC 5.3.1.16
  1-(5-phospho-beta-D-ribosyl)-5-[(5-phospho-beta-D-ribosylamino)methylideneamino]imidazole-4-carboxamide = 5-[(5-phospho-1-deoxy-D-ribulos-1-ylimino)methylamino]-1-(5-phospho-beta-D-ribosyl)imidazole-4-carboxamide [RHEA:15469]
  Location: Cytoplasm
  Evidence for the pathway: by sequence model
Step 5 of 9: Imidazole glycerol phosphate synthase subunit HisF, gene hisF (MADE_000001022225), UniProt B4RU62, EC 4.3.2.10
  5-[(5-phospho-1-deoxy-D-ribulos-1-ylimino)methylamino]-1-(5-phospho-beta-D-ribosyl)imidazole-4-carboxamide + L-glutamine = D-erythro-1-(imidazol-4-yl)glycerol 3-phosphate + 5-amino-1-(5-phospho-beta-D-ribosyl)imidazole-4-carboxamide + L-glutamate + H(+) [RHEA:24793]
  Location: Cytoplasm
  Function: IGPS catalyzes the conversion of PRFAR and glutamine to IGP, AICAR and glutamate. The HisF subunit catalyzes the cyclization activity that produces IGP and AICAR from PRFAR using the ammonia provided by the HisH subunit.
  Evidence for the pathway: by sequence model
